Zeb1 (MGI:MGI:1344313)
GO-CAM causal activity model. Organism: Mus musculus.

Annotated activities:
- Zeb1 has DNA-binding transcription repressor activity, RNA polymerase II-specific; input Ctnna1; occurs in keratinocyte [PMID 24735878]
- Zeb1 has chromatin binding; input Gh; occurs in pituitary gland; occurs in prolactin secreting cell [PMID 17392792]
- Zeb1 has chromatin binding; input Acta2 [PMID 16824956]
- Zeb1 acts causally upstream of or within cartilage development (results in development of Meckel's cartilage) [PMID 9389660]
- Zeb1 acts causally upstream of or within regulation of mesenchymal cell proliferation [PMID 18192284]
- Zeb1 acts causally upstream of or within semicircular canal morphogenesis [PMID 21980308]
- Zeb1 acts causally upstream of or within regulation of smooth muscle cell differentiation [PMID 16824956]
- Zeb1 acts causally upstream of or within embryonic skeletal system morphogenesis [PMID 9389660]
- Zeb1 acts causally upstream of or within embryonic camera-type eye morphogenesis [PMID 18436818]
- Zeb1 acts causally upstream of or within positive regulation of transcription by RNA polymerase II (input Acta2) [PMID 16824956]
- Zeb1 acts causally upstream of or within pattern specification process (occurs in mandible) [PMID 9389660]
- Zeb1 acts causally upstream of or within central nervous system development (results in development of tail spinal cord) [PMID 16598713]
- Zeb1 acts causally upstream of or within animal organ development [PMID 11681996]
- Zeb1 acts causally upstream of or within pattern specification process (occurs in basisphenoid bone) [PMID 9389660]
- Zeb1 acts causally upstream of or within pattern specification process (occurs in hindlimb) [PMID 9389660]
- Zeb1 acts causally upstream of or within regulation of T cell differentiation in thymus (occurs in thymus) [PMID 9389660]
- Zeb1 acts causally upstream of or within negative regulation of transcription by RNA polymerase II (input Gh) [PMID 17392792]
- Zeb1 acts causally upstream of or within central nervous system development (results in development of telencephalon) [PMID 16598713]
- Zeb1 acts causally upstream of or within pattern specification process (occurs in forelimb) [PMID 9389660]
- Zeb1 acts causally upstream of or within cochlea morphogenesis [PMID 21980308]
- Zeb1 acts causally upstream of or within pattern specification process (occurs in maxilla) [PMID 9389660]
- Zeb1 acts causally upstream of or within negative regulation of epithelial cell differentiation (occurs in eye) [PMID 18192284]
- Zeb1 acts causally upstream of or within pattern specification process (occurs in axial skeleton) [PMID 9389660]
- Zeb1 acts causally upstream of or within negative regulation of cell population proliferation [PMID 18436818]
- Zeb1 acts causally upstream of or within negative regulation of epithelial cell differentiation (occurs in brain) [PMID 18192284]
- Zeb1 acts causally upstream of or within regulation of transforming growth factor beta receptor signaling pathway [PMID 16824956]
- Zeb1 acts causally upstream of or within positive regulation of transcription by RNA polymerase II (input Tagln) [PMID 16824956]
- Zeb1 acts causally upstream of or within pattern specification process (occurs in sternum) [PMID 9389660]
- Zeb1 acts causally upstream of or within cartilage development (results in development of nasal septum) [PMID 9389660]
- Zeb1 acts causally upstream of or within embryonic morphogenesis [PMID 16598713]
- Zeb1 acts causally upstream of or within cellular response to amino acid stimulus (occurs in liver) [PMID 20548288]
- Zeb1 has protein binding; input Kdm1a [PMID 17392792]
- Zeb1 has protein binding; input Srf [PMID 16824956]
Other statements:
- Zeb1 (located in nucleus) [PMID 14643678]